EC 3.5.1.93: glutaryl-7-aminocephalosporanic-acid acylase (BRENDA) (part 1 of 8)
Reaction: (7R)-7-(4-carboxybutanamido)cephalosporanate + H2O = (7R)-7-aminocephalosporanate + Glutarate
Class: Hydrolases > Acting on carbon-nitrogen bonds, other than peptide bonds > In linear amides
Synonyms: 7beta-(4-carboxybutanamido)cephalosporanic acid acylase, adipyl-cephalosporin acylase, CA, CCA, cephalorin acylase, cephalosporin acylase, cephalosporin acylase II, cephalosporin C acylase, cephalosporin-C acylase, class III acylase, class III GA, class III glutaryl acylase, CPC acylase, CPCAcy, GA, GAR, GCA, GL-7-ACA acylase, GL-7ACA acylase, Gl7ACA acylase, GLA, glutaryl 7-amino cephalosporanic acid acylase, glutaryl 7-aminocephalosporanic acid acylase, glutaryl acylase, glutaryl-7-(7-aminocephalosporanic acid) acylase, glutaryl-7-ACA acylase, glutaryl-7-amino cephalosporanic acid acylase, glutaryl-7-aminocephalosporanic acid acylase, glutaryl-7-aminocephalosporic acid acylase, J1 acylase, sCPCAcy, VAC, VAC acylase
KEGG pathways: Biosynthesis of secondary metabolites; Glutathione metabolism; Penicillin and cephalosporin biosynthesis
BRENDA pathways: glutathione metabolism
MetaCyc pathways: glutathione degradation (DUG pathway)

Protein:
- Pseudomonas sp., Pseudomonas sp. BL072, Brevundimonas diminuta, Pseudomonas sp. SY-77-1, Pseudomonas sp. 130, Pseudomonas sp. V22, Escherichia coli, Brevibacillus laterosporus, Brevibacillus laterosporus J1, Brevundimonas diminuta VKM B-1297, Achromobacter xylosoxidans, Aeromonas sp., Aeromonas sp. ACY 95, Arthrobacter sp., Arthrobacter sp. 5-8A, Bacillus sp. (in: Bacteria), Bacillus sp. (in: Bacteria) SV12, Brevundimonas diminuta N 176, Burkholderia cepacia, Burkholderia cepacia BY21, Flavobacterium sp., Flavobacterium sp. 650, Paecilomyces sp. (in: Eurotiomycetes), Pseudomonas nitroreducens, Pseudomonas nitroreducens CCRC 11041, Pseudomonas sp. A14, Pseudomonas sp. BLO 72, Rhizobium viscosum, Sphingomonas paucimobilis, Pseudomonas sp. SY-77, Achromobacter xylosoxidans MTCC *491, Micrococcus luteus, Bacillus subtilis, Pseudomonas sp. SE83 [Kinoshita 2000, Binder 1994, Saito 1996, Oh 2003, Sio 2003, Zhang 2004, Ishiye 1992, Otten 2004, Ishii 1995, Huang 2002, Li 1998, Mao 2004, Tan 2006, Yau 2006, Khatuntseva 2007, Sonawane 2006, Zhou 2007, Otten 2007, Zheng 2007b, Khatuntseva 2008, Nupura 2008, Volonte 2008, Gaurav 2010, Suzuki 2010, Zhu 2011]
- further papers [Yin 2011, Rosini 2012, Golden 2013, Conti 2014, Zhang 2014]
- 180 out of 350 clinical samples (patient samples and water, soil, and hospital environment samples) are tested for determination of cephalosporin acylase. Two strains are capable of producing cephalosporin acylase; Pseudomonas sp. [Tanomand 2009]
- A14, recombinant enzyme; Pseudomonas sp. [Aramori 1992]
- CCRC 11041; Pseudomonas nitroreducens, Pseudomonas nitroreducens CCRC 11041 [Lee 1998, Chen 1995]
- GK16; Pseudomonas sp. [Kwon 2000]
- J1; Brevibacillus laterosporus, Brevibacillus laterosporus J1 [Aramori 1992]
- KAC-1; Pseudomonas sp., Pseudomonas sp. KAC-1 [Park 2002]
- N176; Pseudomonas sp., Brevundimonas diminuta, Brevundimonas diminuta N176 [Yamada 1996, Aramori 1992, Pollegioni 2005, Anandan 2010]
- activity is detected when grown at temperature below 30°C, but not at higher temperatures; Arthrobacter sp., Arthrobacter sp. 45-8A [Zhang 1993]
- purchased from Recordati, Milano; unidentified [Biffi 2002, Raimondi 2003]
- purchased from Roche; unidentified [Lopez-Gallego 2004]
- recombinant; Pseudomonas sp., Pseudomonas sp. KAC-1 [Lim 2006]
- strain ATCC 950; Pseudomonas putida [Sonawane 2006]
- A0A1D8GRD5; Pseudomonas sp. N176, Pseudomonas sp. [Tian 2017, Wei 2015, Luo 2017, Conti 2015]
- A0A1D8GRD5 (isolated from rhizosphere soil); Pseudomonas sp. D13 [Jobanputra 2015]
- A0A1D8GRD5 (wild-type M31betaF variant); Pseudomonas sp. N176 [Ferrario 2019]
- A4ZVL3; Pseudomonas sp., Pseudomonas sp. GK16 [Kim 2003, Kim 2006, Cho 2009]
- A4ZVL3 (i.e. Pseudomonas sp. GK-16); Pseudomonas sp. SY-77-1 [Isogai 2015]
- acyI (P15557); Pseudomonas sp., Pseudomonas sp. SE83 [Luo 2014, Chang 2019, Luo 2018, Xu 2018]
- acyII (P15558); Pseudomonas sp. [Wang 2012]
- ca1 (O86089); Pseudomonas sp. 130, Pseudomonas sp. [Li 1999, Zheng 2007a]
- G3MDB2; Brevundimonas diminuta, Brevundimonas diminuta NK703 [Ma 2015]
- G3MDB2 (isolated from an oilfield in China); Brevundimonas diminuta, Brevundimonas diminuta NK703 [Ma 2013]
- P07662 (130, recombinant enzyme); Pseudomonas sp. [Zhang 2005]
- P07662 (SY-77); Pseudomonas sp., Pseudomonas sp. SY-77 [Otten 2002]
- Q9L5D6; Brevundimonas diminuta [Kim 2001b, Kim 2000]
- Q9L5D6 (KAC-1); Brevundimonas diminuta KAC-1 [Kim 2001a]
- Q9L5D6 (Q9L5D6: KAC-1); Brevundimonas diminuta [Kim 2001a]

Natural substrates and products:
- a cephalosporin acylase enzyme mutant with binding pocket altered for the binding of long acyl chain shows lower enzymatic activity with cephalosporin but higher activity with aculeacin A, in comparison with the wild-type enzyme; Pseudomonas sp. SY-77-1 [Isogai 2015]
- (7R)-7-(4-carboxybutanamido)cephalosporanate + H2O -> (7R)-7-aminocephalosporanate + glutarate; Achromobacter xylosoxidans, Achromobacter xylosoxidans MTCC *491, Pseudomonas sp., Brevundimonas diminuta, Brevundimonas diminuta NK703, Pseudomonas sp. N176 [Nupura 2008, Volonte 2008, Luo 2014, Golden 2013, Ma 2013, Tian 2017, Ferrario 2019]
- adipyl-7-aminocephalosporanic acid + H2O -> 7-aminocephalosporanic acid + adipate; Pseudomonas sp. SY-77-1 [Isogai 2015]
- cephalosporin C + H2O -> 7-aminocephalosporanic acid + 2-amino-5-hydroxypentanoate; Pseudomonas sp. D13, Pseudomonas sp., Brevundimonas diminuta, Brevundimonas diminuta NK703, Pseudomonas sp. N176, Pseudomonas sp. SE83 [Jobanputra 2015, Wei 2015, Luo 2017, Ma 2015, Conti 2015, Luo 2018, Xu 2018]
- cephalosporin C + H2O -> 7-aminocephalosporanic acid + 2-amino-5-hydroxypentanoate (low activity); Pseudomonas sp. N176 [Tian 2017, Ferrario 2019]
- glutaryl-7-aminocephalosporanic acid + H2O -> 7-aminocephalosporanic acid + glutarate; Brevundimonas diminuta, Brevundimonas diminuta NK703, Pseudomonas sp. N176, Pseudomonas sp. SY-77-1 [Ma 2015, Conti 2015, Isogai 2015]

Substrates and products:
- enzyme also exhibits L-gamma-glutamyltranspeptidase activity; Pseudomonas nitroreducens, Pseudomonas nitroreducens CCRC 11041 [Lee 1998]
- less than 1% activity with TLGEGDPP compared to EGDPPDLADQG, no activity with adipyl-7-aminocephalosporanic acid; Pseudomonas sp. [Yin 2011]
- no activity with cephalosporin C and succinyl-4-aminocephalosporanic acid; Pseudomonas nitroreducens, Pseudomonas nitroreducens CCRC 11041 [Chen 1995]
- one-pot conversion of cephalosporin C to 7-aminocephalosporanic acid (7-ACA) using an optimized two-enzyme process, involving D-amino acid oxidase (DAAO, EC 1.4.3.3) from Rhodotorula gracilis and glutaryl-7-aminocephalosporanic acid acylase (GA, EC 3.5.1.93) from Pseudomonas sp. N176. The flavoenzyme DAAO oxidizes the D-2-aminoadipyl moiety of CephC to give 2-oxoadipyl-7-ACA, which is converted to glutaryl-7-ACA (Gl-7-ACA) nonenzymatically. Concerning the simultaneous action of DAAO and GA for 7-ACA production in a single reactor, the main problems are the presence of H2O2 during the reaction process (produced by the DAAO reaction and required to push decarboxylation of oxo-7-ACA into Gl-7-ACA), which can inactivate the enzymes being employed, especially DAAO, and the substrate/product inhibition effects observed with GA; Pseudomonas sp. N176 [Conti 2015]
- purified enzyme exhibits also gamma-glutamyltranspeptidase activity with L-gamma-glutamyl-p-nitroanilide; Pseudomonas sp., Pseudomonas sp. V22 [Ishiye 1992]
- substrate chephalosporin has a similar negative charge in pH 8.5 solution; Pseudomonas sp. [Wei 2015]
- the D-2-aminoadipyl side chain of CPC is much larger than the glutaryl side chain of GL-7-ACA, and the activity of N176 acylase toward CPC is only 4% compared with the activity toward GL-7-ACA; Pseudomonas sp. N176 [Tian 2017]
- the amino acid moiety of cephalosporin C that are potentially involved in the enzyme substrate selectivity are Met165alpha, His23beta, Arg24beta, Val25beta, Tyr32beta, Phe55beta, Phe58beta, Phe72beta, Leu154beta, Leu175beta, Ile176beta and His178beta, substrate docking in the active site, overview; Pseudomonas sp. [Conti 2014]
- the amount of product 7-aminocephalosporanic acid formed is measured by glutaryl p-nitroanilide (GpNA), 4-dimethyl aminobenzaldehyde (p-DAB), and HPLC assays; Pseudomonas sp. D13 [Jobanputra 2015]
- the enzyme also removes N-terminal Glu or Asp from peptides. Cephalosporin acylase is an acylpeptide hydrolase rather than a previously expected acylamino acid acylase. It only exhibits exopeptidase activity for the hydrolysis of an externally added peptide, supporting the intra-molecular interaction; Pseudomonas sp. [Yin 2011]
- the enzyme has transacylase activity 10times that of its hydrolytic activity; Pseudomonas sp., Pseudomonas sp. BL072 [Binder 1994]
- the precursor cephalosporin acylase (without signal peptide) is activated by two peptide bond cleavages, which excise an internal spacer. The first cleavage occurs between Gly169 and Ser170 and the second cleavage occurs between Glu159 and Gly160; Pseudomonas sp. [Yin 2011]
- the recombinant enzyme shows no activity towards cephalosporin C, butanoyl-7-aminodesacetoxycephalosporanic acid and pentanoyl-7-aminodesacetoxycephalosporanic acid; Pseudomonas sp. [Rosini 2012]
- (5R,6R)-6-[(4-carboxybutanoyl)amino]-3,3-dimethyl-7-oxo-4-thia-1-azabicyclo[3.2.0]heptane-2-carboxylic acid + H2O -> ? (118% of the activity with glutaryl-7-aminocephalosporanic acid); unidentified [Raimondi 2003]
- (6R,7R)-7-[(3-carboxypropanoyl)amino]-3-methyl-8-oxo-5-thia-1-azabicyclo[4.2.0]oct-2-ene-2-carboxylic acid + H2O -> ? (26.9% of the activity with glutaryl-7-aminocephalosporanic acid); unidentified [Raimondi 2003]
- (6R,7R)-7-[(3-carboxypropanoyl)amino]-8-oxo-3-(propionyloxy)-5-thia-1-azabicyclo[4.2.0]oct-2-ene-2-carboxylic acid + H2O -> ? (2.2% of the activity with glutaryl-7-aminocephalosporanic acid); unidentified [Raimondi 2003]
- (6R,7R)-7-[(4-carboxybutanoyl)amino]-3-methyl-8-oxo-5-thia-1-azabicyclo[4.2.0]oct-2-ene-2-carboxylic acid + H2O -> ? (111% of the activity with glutaryl-7-aminocephalosporanic acid); unidentified [Raimondi 2003]
- (6R,7R)-7-[(5-carboxypentanoyl)amino]-3-methyl-8-oxo-5-thia-1-azabicyclo[4.2.0]oct-2-ene-2-carboxylic acid + H2O -> ? (8.3% of the activity with glutaryl-7-aminocephalosporanic acid); unidentified [Raimondi 2003]
- (6R,7R)-7-[(5-carboxypentanoyl)amino]-8-oxo-3-(propionyloxy)-5-thia-1-azabicyclo[4.2.0]oct-2-ene-2-carboxylic acid + H2O -> ? (6.9% of the activity with glutaryl-7-aminocephalosporanic acid); unidentified [Raimondi 2003]
- (7R)-7-(4-carboxybutanamido)cephalosporanate + H2O -> (7R)-7-aminocephalosporanate + glutarate; Pseudomonas sp. [Conti 2014]
- (7R)-7-(4-carboxybutanamido)cephalosporanate + H2O -> (7R)-7-aminocephalosporanate + glutarate (GL-7-ACA); Pseudomonas sp. N176 [Tian 2017]
- 2-amino-5-[(4-nitrophenyl)amino]-5-oxopentanoic acid + H2O -> ?; unidentified [Biffi 2002]
- 4-(glutarylamino)benzoic acid + H2O -> glutarate + 4-aminobenzoate; Pseudomonas sp. [Yin 2011]
- 5-[(2-methoxy-1-phenylprop-2-en-1-yl)amino]-5-oxopentanoic acid + H2O -> ?; unidentified [Raimondi 2003]
- 5-[(2-methoxy-1-phenylprop-2-en-1-yl)oxy]-5-oxopentanoic acid + H2O -> ?; unidentified [Raimondi 2003]
- 5-[(4-nitrophenyl)amino]-5-oxopentanoic acid + H2O -> ?; unidentified [Biffi 2002]
- 5-[[(1S)-1-benzyl-2-methoxy-2-oxoethyl]amino]-5-oxopentanoic acid + H2O -> ?; unidentified [Biffi 2002]
- 5-oxo-5-(1-phenylethoxy)pentanoic acid + H2O -> glutarate + ?; unidentified [Raimondi 2003]
- 5-oxo-5-[(1-phenylethyl)amino]pentanoic acid + H2O -> ?; unidentified [Raimondi 2003]
- 7beta-(4-carboxylbutanamino)cephalosporanic acid + H2O -> 7-aminocephalosporanic acid + pentanoate; Arthrobacter sp., Arthrobacter sp. 45-8A [Zhang 1993]
- aculeacin A + H2O -> cyclo-hexapeptide + palmitic acid (enzyme binding site mutants CAAC1 and CAAC2, no activity with the wild-type enzyme); Pseudomonas sp. SY-77-1 [Isogai 2015]
- adipyl-7-aminocephalosporanic acid + H2O -> 7-aminocephalosporanate + adipate (activity is 19% of the activity with glutaryl-7-aminocephalosporanic acid); Brevundimonas diminuta, Brevundimonas diminuta N176 [Aramori 1992]
- adipyl-7-aminocephalosporanic acid + H2O -> 7-aminocephalosporanic acid + adipate; Pseudomonas sp. SY-77-1 [Sio 2003]
- adipyl-7-aminocephalosporanic acid + H2O -> 7-aminocephalosporanic acid + adipate (activity is 0.56% of the activity with glutaryl-7-aminocephalosporanic acid); Pseudomonas sp. [Aramori 1992]
- adipyl-7-aminocephalosporanic acid + H2O -> 7-aminocephalosporanic acid + adipate (activity is 68% of the activity with glutaryl-7-aminocephalosporanic acid); Brevibacillus laterosporus, Brevibacillus laterosporus J1 [Aramori 1992]
- adipyl-7-aminocephalosporanic acid + H2O -> adipate + 7-aminocephalosporanate; Pseudomonas sp. [Rosini 2012]
- adipyl-7-aminodeacetoxycephalosporanic acid + H2O -> adipate + 7-aminodeacetoxycephalosporanic acid; Pseudomonas sp. SY-77-1 [Otten 2004]
- adipyl-7-aminodesacetoxycephalosporanic acid + H2O -> ?; Pseudomonas sp., Pseudomonas sp. SY-77 [Otten 2007]
- adipyl-7-aminodesacetoxycephalosporanic acid + H2O -> adipate + 7-aminodesacetoxycephalosporanate (57.4% activity with 5 mM substrate compared to glutaryl-7-aminocephalosporanic acid); Pseudomonas sp. [Rosini 2012]
- adipyl-7-aminodesacetoxycephalosporanic acid + H2O -> deacetoxycephalosporanic acid + adipate; Pseudomonas sp., Pseudomonas sp. SY-77 [Otten 2002]
- adipyl-aminopenicillanic acid + H2O -> adipate + aminopenicillanic acid (wild-type enzyme shows 70.6% of the activity with glutaryl-7-aminocephalosporanic acid); Pseudomonas sp. [Zhang 2005]
- cephalosporin C + H2O -> (7R)-7-aminocephalosporanate + 2-aminoadipate; Pseudomonas sp. [Wang 2012, Zhang 2014]
- cephalosporin C + H2O -> (7R)-7-aminocephalosporanate + 2-aminoadipate (the wild-type enzyme shows weak activity with cephalosporin C, but some enzyme mutants show increased activity); Pseudomonas sp. [Conti 2014]
- cephalosporin C + H2O -> (7R)-7-aminocephalosporanate + 2-aminoadipate (the wild-type enzyme shows weak activity with cephalosporin C, while the activity of double mutant H57betaS/H70betaS with this substrate is enhanced); Pseudomonas sp. [Golden 2013]
- cephalosporin C + H2O -> 7-aminocephalosporanate + 2-amino-5-hydroxypentanoate; Pseudomonas sp. [Saito 1996]
- cephalosporin C + H2O -> 7-aminocephalosporanic acid + 2-amino-5-hydroxypentanoate; Arthrobacter sp., Arthrobacter sp. 45-8A, Pseudomonas sp., Micrococcus luteus, Bacillus subtilis, Pseudomonas sp. SE83 [Zhang 1993, Ishii 1995, Gaurav 2010, Suzuki 2010, Zhu 2011]
- cephalosporin C + H2O -> 7-aminocephalosporanic acid + 2-amino-5-hydroxypentanoate (CPC, low activity); Pseudomonas sp. N176 [Tian 2017]
- cephalosporin C + H2O -> 7-aminocephalosporanic acid + 2-amino-5-hydroxypentanoate (activity determined using a biological and colorimetic method. For the spectrophotometric assay p-dimethylaminobenzaldehyde is added to produce a yellow condensation product which can be measured at a wavelength of 414 nm); Pseudomonas sp. [Tanomand 2009]
- cephalosporin C + H2O -> 7-aminocephalosporanic acid + ?; Pseudomonas sp. [Zhu 2011]
- cephalosporin C + H2O -> cephalosporamic acid + 2-amino-5-hydroxypentanoate; Pseudomonas sp. [Yin 2011, Rosini 2012]
- cephalosporin C + H2O -> cephalosporamic acid + 2-amino-5-hydroxypentanoate (the recombinant enzyme exhibits 2.3times more cephalosporin C specific deacylation activity compared to glutaryl-7-aminocephalosporanic acid); Pseudomonas sp. [Wang 2012]
- cephalosporin C + H2O -> cephalosporanic acid + 2-amino-5-hydroxypentanoate; Pseudomonas sp., Brevundimonas diminuta, Brevundimonas diminuta VKM B-1297, Pseudomonas putida, Sphingomonas paucimobilis, Aeromonas sp., Flavobacterium sp., Achromobacter xylosoxidans, Rhizobium viscosum, Paecilomyces sp. (in: Eurotiomycetes), Aeromonas sp. ACY 95, Flavobacterium sp. 650, Pseudomonas sp. A14, Pseudomonas sp. BLO 72, Brevundimonas diminuta N 176, Pseudomonas sp. SY-77, Achromobacter xylosoxidans MTCC *491 [Yamada 1996, Pollegioni 2005, Khatuntseva 2007, Sonawane 2006, Otten 2007, Khatuntseva 2008, Nupura 2008]
- cephalosporin C + H2O -> cephalosporanic acid + 2-amino-5-hydroxypentanoate (activity is 4% of the activity with glutaryl-7-aminocephalosporanic acid); Brevundimonas diminuta, Brevundimonas diminuta N176 [Aramori 1992]
- cephalosporin C + H2O -> cephalosporanic acid + 2-amino-5-hydroxypentanoate (double mutant H296S/H309S exhibits 22fold enhanced specificity and reactivity for cephalosporin C over the natural substrate glutaryl-7-aminocephalosporanic acid); Pseudomonas sp. [Anandan 2010]
- cephalosporin C + H2O -> cephalosporanic acid + 2-amino-5-hydroxypentanoate (low activity); Pseudomonas sp., Pseudomonas sp. BL072, Pseudomonas sp. SY-77-1, Pseudomonas sp. 130 [Binder 1994, Otten 2004, Li 1999]
- cephalosporin C + H2O -> cephalosporanic acid + 2-amino-5-hydroxypentanoate (weak activity); Pseudomonas sp., Brevibacillus laterosporus, Brevibacillus laterosporus J1 [Aramori 1992]
- cephalosporin C + H2O -> cephalosporanic acid + 2-amino-5-hydroxypentanoate (wild-type enzyme shows 2.3% of the activity with glutaryl-7-aminocephalosporanic acid); Pseudomonas sp. [Zhang 2005]
- D-glutamyl-7-aminocephalosporanic acid + H2O -> 7-aminocephalosporanic acid + D-glutamate (activity is 0.85% of the activity with glutaryl-7-aminocephalosporanic acid); Pseudomonas sp. [Aramori 1992]
- D-glutamyl-7-aminocephalosporanic acid + H2O -> 7-aminocephalosporanic acid + glutamate (activity is 0.55% of the activity with glutaryl-7-aminocephalosporanic acid); Brevibacillus laterosporus, Brevibacillus laterosporus J1 [Aramori 1992]
- DGDPP + H2O -> L-Asp + GDPP (20% activity compared to E-GDPPDLADQG); Pseudomonas sp. [Yin 2011]
- dimethyl glutarate + (2S)-2-amino-3-(4-hydroxyphenyl)propanamide -> 5-[[(1S)-2-amino-1-(4-hydroxybenzyl)-2-oxoethyl]amino]-5-oxopentanoic acid + ? (the enzyme catalyzes the synthesis of the amide bond when working at very high substrate concentrations, namely in heterogeneous substrate mixtures, whereas no enzymatic activity is detected using the enzyme in diluted organic solvent solutions. A negative charge on the acyl moiety is crucial for substrate recognition); unidentified [Biffi 2002]
- dimethyl glutarate + ethyl (2S)-2-amino-3-(4-hydroxyphenyl)propanoate -> 5-[[(1S)-2-ethoxy-1-(4-hydroxybenzyl)-2-oxoethyl]amino]-5-oxopentanoic acid + ? (the enzyme catalyzes the synthesis of the amide bond when working at very high substrate concentrations, namely in heterogeneous substrate mixtures, whereas no enzymatic activity is detected using the enzyme in diluted organic solvent solutions. A negative charge on the acyl moiety is crucial for substrate recognition); unidentified [Biffi 2002]
- EGDPP + H2O -> L-Glu + GDPP (67% activity compared to E-GDPPDLADQG); Pseudomonas sp. [Yin 2011]
- EGDPPDLADQG + H2O -> L-Glu + GDPPDLADQG (100% activity); Pseudomonas sp. [Yin 2011]
- gamma-Glu-Cys-Gly -> L-glutamate + Cys-Gly; Pseudomonas sp. [Yin 2011]
- GEGDPP + H2O -> Gly-L-Glu + GDPP (5% activity compared to E-GDPPDLADQG); Pseudomonas sp. [Yin 2011]
- glutaryl 7-aminodeacetoxycephalosporanic acid + H2O -> 7-aminodeacetoxycephalosporanic acid + glutarate; Pseudomonas sp. 130 [Li 1999]
- glutaryl deacetoxy 7-aminocephalosporanic acid + H2O -> deacetoxycephalosporanic acid + glutarate; Pseudomonas sp., Pseudomonas sp. BL072 [Binder 1994]
- glutaryl deacetyl-7-aminocephalosporanic acid + H2O -> deacetyl-7-aminocephalosporanic acid + glutarate; Pseudomonas sp., Pseudomonas sp. BL072 [Binder 1994]
- glutaryl-3-chloro-7-aminodesacetoxycephalosporanic acid + H2O -> glutarate + 3-chloro-7-aminodesacetoxycephalosporanate (81.9% activity with 5 mM substrate compared to glutaryl-7-aminocephalosporanic acid); Pseudomonas sp. [Rosini 2012]
- glutaryl-7-amino cephalosporanic acid + H2O -> 7-aminocephalosporanate + glutarate; Pseudomonas sp. [Pollegioni 2005]
- glutaryl-7-aminocephalosporanic acid + H2O -> 7-aminocephalosporanate + glutarate; Pseudomonas sp., Pseudomonas sp. BL072, Brevundimonas diminuta, Pseudomonas sp. KAC-1, Pseudomonas sp. V22, Pseudomonas nitroreducens, Pseudomonas nitroreducens CCRC 11041, Brevundimonas diminuta KAC-1, Pseudomonas sp. SY-77-1, Pseudomonas sp. 130, Pseudomonas sp. SY-77, unidentified, Escherichia coli, Brevibacillus laterosporus, Brevibacillus laterosporus J1, Brevundimonas diminuta VKM B-1297, Pseudomonas putida, Bacillus sp. (in: Bacteria), Arthrobacter sp., Sphingomonas paucimobilis, Burkholderia cepacia, Aeromonas sp., Flavobacterium sp., Rhizobium viscosum, Paecilomyces sp. (in: Eurotiomycetes), Aeromonas sp. ACY 95, Burkholderia cepacia BY21, Arthrobacter sp. 5-8A, Flavobacterium sp. 650, Pseudomonas sp. A14, Bacillus sp. (in: Bacteria) SV12, Pseudomonas sp. BLO 72, Brevundimonas diminuta N 176 [Yamada 1996, Binder 1994, Saito 1996, Zhang 2005, Oh 2003, Park 2002, Ishiye 1992, Lee 1998, Chen 1995, Kim 2001a, Otten 2004, Li 1999, Kim 2001b, Huang 2002, Otten 2002, Li 1998, Mao 2004, Raimondi 2003, Tan 2006, Yau 2006, Lim 2006, Khatuntseva 2007, Sonawane 2006, Zhou 2007, Zheng 2007a]
- glutaryl-7-aminocephalosporanic acid + H2O -> 7-aminocephalosporanate + glutarate; further papers [Otten 2007, Zheng 2007b, Khatuntseva 2008, Yin 2011, Wang 2012]
- glutaryl-7-aminocephalosporanic acid + H2O -> 7-aminocephalosporanate + glutarate (100% activity); Pseudomonas sp. [Rosini 2012]

References:
[Kinoshita 2000] Kinoshita, T.; Tada, T.; Saito, Y.; Ishii, Y.; Sato, A.; Murata, M. Crystallization and preliminary X-ray analysis of cephalosporin C acylase from Pseudomonas sp. strain N176 (2000), Acta Crystallogr. Sect. D, 56, 458-459.
[Yamada 1996] Yamada, H.; Ishii, Y.; Noguchi, Y.; Miura, T.; Mori, T.; Saito, Y. Protein engineering of a cephalosporin C acylase (1996), Ann. N. Y. Acad. Sci., 799, 74-81.
[Binder 1994] Binder, R.; Brown, J.; Romancik, G. Biochemical characterization of a glutaryl-7-aminocephalosporanic acid acylase from Pseudomonas strain BL072 (1994), Appl. Environ. Microbiol., 60, 1805-1809.
[Saito 1996] Saito, Y.; Fujimura, T.; Ishii, Y.; Noguchi, Y.; Miura, T.; Niwa, M.; Shimomura, K. Oxidative modification of a cephalosporin C acylase from Pseudomonas strain N176 and site-directed mutagenesis of the gene (1996), Appl. Environ. Microbiol., 62, 2919-2925.
[Zhang 2005] Zhang, W.; Liu, Y.; Zheng, H.; Yang, S.; Jiang, W. Improving the activity and stability of GL-7-ACA acylase CA130 by site-directed mutagenesis (2005), Appl. Environ. Microbiol., 71, 5290-5296.
[Zhang 1993] Zhang, Q.J.; Xu, W.X. Morphological, physiological and enzymatic characteristics of cephalosporin acylase-producing Arthrobacter strain 45-8A (1993), Arch. Microbiol., 159, 392-395.
[Oh 2003] Oh, B.; Kim, M.; Yoon, J.; Chung, K.; Shin, Y.; Lee, D.; Kim, Y. Deacylation activity of cephalosporin acylase to cephalosporin C is improved by changing the side-chain conformations of active-site residues (2003), Biochem. Biophys. Res. Commun., 310, 19-27.
[Sio 2003] Sio, C.F.; Otten, L.G.; Cool, R.H.; Quax, W.J. Analysis of a substrate specificity switch residue of cephalosporin acylase (2003), Biochem. Biophys. Res. Commun., 312, 755-760.
[Zhang 2004] Zhang, W.; Huang, X.; Zhao, G.; Jiang, W. Affinity labeled glutaryl-7-amino cephalosporanic acid acylase C130 can hydrolyze the inhibitor during crystallization (2004), Biochem. Biophys. Res. Commun., 313, 555-558.
[Park 2002] Park, S.W.; Choi, S.Y.; Chung, K.H.; H43ong, S.I.; Kim, S.W. Characteristics of GL-7-ACA acylase immobilized on silica gel through silanization (2002), Biochem. Eng. J., 11, 87-93.
[Kim 2003] Kim, J.K.; Yang, I.S.; Rhee, S.; Dauter, Z.; Lee, Y.S.; Park, S.S.; Kim, K.H. Crystal structures of glutaryl 7-aminocephalosporanic acid acylase: insight into autoproteolytic activation (2003), Biochemistry, 42, 4084-4093.
[Ishiye 1992] Ishiye, M.; Niwa, M. Nucleotide sequence and expression in Escherichia coli of the cephalosporin acylase gene of a Pseudomonas strain (1992), Biochim. Biophys. Acta, 1132, 233-239.
[Lee 1998] Lee, Y.H.; Chang, T.S.; Liu, H.J.; Chu, W.S. An acidic glutaryl-7-aminocephalosporanic acid acylase from Pseudomonas nitroreducens (1998), Biotechnol. Appl. Biochem., 28, 113-118.
[Chen 1995] Chen, M.C.; Chen, L.L.; Lee, Y.H.; Wen, C.Y.; Chu, W.S. Screening and characterization of glutaryl-7-aminocephalosporanic acid acylase from Pseudomonas sp (1995), Biotechnol. Tech., 9, 859-862.
[Kim 2001a] Kim, Y.; Hol, W.G. Structure of cephalosporin acylase in complex with glutaryl-7-aminocephalosporanic acid and glutarate: insight into the basis of its substrate specificity (2001), Chem. Biol., 8, 1253-1264.
[Otten 2004] Otten, L.G.; Sio, C.F.; van der Sloot, A.M.; Cool, R.H.; Quax, W.J. Mutational analysis of a key residue in the substrate specificity of a cephalosporin acylase (2004), Chembiochem, 5, 820-825.
[Ishii 1995] Ishii, Y.; Saito, Y.; Fujimura, T.; Sasaki, H.; Noguchi, Y.; Yamada, H.; Niwa, M.; Shimomura, K. High-level production, chemical modification and site-directed mutagenesis of a cephalosporin C acylase from Pseudomonas strain N176 (1995), Eur. J. Biochem., 230, 773-778.
[Li 1999] Li, Y.; Chen, J.; Jiang, W.; Mao, X.; Zhao, G.; Wang, E. In vivo post-translational processing and subunit reconstitution of cephalosporin acylase from Pseudomonas sp. 130 (1999), Eur. J. Biochem., 262, 713-719.
[Kim 2001b] Kim, S.; Kim, Y. Active site residues of cephalosporin acylase are critical not only for enzymatic catalysis but also for post-translational modification (2001), J. Biol. Chem., 276, 48376-48381.
[Huang 2002] Huang, X.; Zeng, R.; Ding, X.; Mao, X.; Ding, Y.; Rao, Z.; Xie, Y.; Jiang, W.; Zhao, G. Affinity alkylation of the Trp-B4 residue of the beta -subunit of the glutaryl 7-aminocephalosporanic acid acylase of Pseudomonas sp. 130 (2002), J. Biol. Chem., 277, 10256-10264.
[Otten 2002] Otten, L.G.; Sio, C.F.; Vrielink, J.; Cool, R.H.; Quax, W.J. Altering the substrate specificity of cephalosporin acylase by directed evolution of the beta-subunit (2002), J. Biol. Chem., 277, 42121-42127.
[Lopez-Gallego 2004] Lopez-Gallego, F.; Betancor, L.; Hidalgo, A.; Mateo, C.; Guisan, J.M.; Fernandez-Lafuente, R. Optimization of an industrial biocatalyst of glutaryl acylase: Stabilization of the enzyme by multipoint covalent attachment onto new amino-epoxy Sepabeads (2004), J. Biotechnol., 111, 219-227.
[Aramori 1992] Aramori, I.; Fukagawa, M.; Tsumura, M.; Iwami, M.; Ono, H.; Ishitani, Y.; Koji, H.; Kohsaka, M.; Ueda, Y.; Imanaka, H. Comparative characterization of new glutaryl 7-ACA and cephalosporin C acylases (1992), J. Ferment. Bioeng., 73, 185-192.
[Biffi 2002] Biffi, S.; De Martin, L.; Ebert, C.; Gardossi, L.; Linda, P. Glutaryl-7-ACA acylase catalyses the synthesis of amide bond in heterogeneous substrate mixtures (2002), J. Mol. Catal. B, 19-20, 135-141.
[Kwon 2000] Kwon, T.H.; Rhee, S.; Lee, Y.S.; Park, S.S.; Kim, K.H. Crystallization and preliminary X-Ray diffraction analysis of glutaryl-7-aminocephalosporanic acid acylase from Pseudomonas sp. GK16 (2000), J. Struct. Biol., 131, 79-81.
[Li 1998] Li, Y.; Jiang, W.; Yang, Y.; Zhao, G.; Wang, E. Overproduction and purification of glutaryl 7-amino cephalosporanic acid acylase (1998), Protein Expr. Purif., 12, 233-238.
[Mao 2004] Mao, X.; Wang, W.; Jiang, W.; Zhao, G.P. His23beta and Glu455beta of the Pseudomonas sp. 130 glutaryl-7-amino cephalosporanic acid acylase are crucially important for efficient autoproteolysis and enzymatic catalysis (2004), Protein J., 23, 197-204.
[Kim 2000] Kim, Y.; Yoon, K.; Khang, Y.; Turley, S.; Hol, W.G. The 2.0 A crystal structure of cephalosporin acylase (2000), Structure Fold. Des., 8, 1059-1068.
[Raimondi 2003] Raimondi, S.; Forti, L.; Monti, D.; Riva, S. Kinetic resolutions of racemic amines and alcohols catalyzed by an industrial glutaryl-7-aminocephalosporanic acid acylase with unexpected broad substrate specificity (2003), Tetrahedron Asymmetry, 14, 1091-1094.
[Tan 2006] Tan, Q.; Song, Q.; Wei, D. Single-pot conversion of cephalosporin C to 7-aminocephalosporanic acid using cell-bound and support-bound enzymes (2006), Enzyme Microb. Technol., 39, 1166-1172.
[Yau 2006] Yau, M.H.; Wang, J.; Tsang, P.W.; Fong, W.P. J1 acylase, a glutaryl-7-aminocephalosporanic acid acylase from Bacillus laterosporus J1, is a member of the alpha/beta-hydrolase fold superfamily (2006), FEBS Lett., 580, 1465-1471.
[Kim 2006] Kim, J.K.; Yang, I.S.; Shin, H.J.; Cho, K.J.; Ryu, E.K.; Kim, S.H.; Park, S.S.; Kim, K.H. Insight into autoproteolytic activation from the structure of cephalosporin acylase: a protein with two proteolytic chemistries (2006), Proc. Natl. Acad. Sci. USA, 103, 1732-1737.
[Pollegioni 2005] Pollegioni, L.; Lorenzi, S.; Rosini, E.; Marcone, G.L.; Molla, G.; Verga, R.; Cabri, W.; Pilone, M.S. Evolution of an acylase active on cephalosporin C (2005), Protein Sci., 14, 3064-3076.
[Lim 2006] Lim, J.S.; Park, S.W.; Kim, S.W. Thermal and operational characteristics of glutaryl-7-aminocephalosporanic acid acylase immobilized on silica gel modified by epoxide silanization (2006), World J. Microbiol. Biotechnol., 22, 39-44.
[Khatuntseva 2007] Khatuntseva, S.A.; Eldarov, M.A.; Lopatin, S.A.; Zeinalov, O.A.; Skryabin, K.G. Cloning and expression of variants of the glutaryl-7-aminocephalosporic acid acylase of the bacterium Brevundimonas diminuta in Escherichia coli cells (2007), Appl. Biochem. Microbiol., 43, 414-421.
[Sonawane 2006] Sonawane, V.C. Enzymatic modifications of cephalosporins by cephalosporin acylase and other enzymes (2006), Crit. Rev. Biotechnol., 26, 95-120.
[Zhou 2007] Zhou, H.; Yu, H.; Luo, H.; Shi, Y.; Ma, X.; Shen, Z. Inducible and constitutive expression of glutaryl-7-aminocephalosporanic acid acylase by fusion to maltose-binding protein (2007), Enzyme Microb. Technol., 40, 555-562.
[Zheng 2007a] Zheng, H.; Chen, J.; Su, L.; Zhao, Y.; Yang, Y.; Zeng, H.Y.; Xu, G.; Yang, S.; Jiang, W. One-step purification and immobilization of his-tagged GL-7-ACA acylase (2007), Enzyme Microb. Technol., 41, 474-479.
[Otten 2007] Otten, L.G.; Sio, C.F.; Reis, C.R.; Koch, G.; Cool, R.H.; Quax, W.J. A highly active adipyl-cephalosporin acylase obtained via rational randomization (2007), FEBS J., 274, 5600-5610.
[Zheng 2007b] Zheng, H.; Zhu, T.; Chen, J.; Zhao, Y.; Jiang, W.; Zhao, G.; Yang, S.; Yang, Y. Construction of recombinant Escherichia coli D11/pMSTO and its use in enzymatic preparation of 7-aminocephalosporanic acid in one pot (2007), J. Biotechnol., 129, 400-405.
[Khatuntseva 2008] Khatuntseva, S.A.; Eldarov, M.A.; Redo, V.A.; Skryabin, K.G. Purification and immobilization of recombinant variants of Brevundimonas diminuta glutaryl-7-aminocephalosporanic acid acylase expressed in Escherichia coli cells (2008), J. Biotechnol., 133, 123-126.
[Nupura 2008] Nupura, H.; Asmita, T.; Sharath, B.; Asmita, P. Media optimization for the production of cephalosporin C acylase from a novel bacterial source: Alcaligenes xylosoxidans MTCC *491 (2008), Res. J. Biotechnol., 3, 16-21.
[Volonte 2008] Volonte, F.; Marinelli, F.; Gastaldo, L.; Sacchi, S.; Pilone, M.S.; Pollegioni, L.; Molla, G. Optimization of glutaryl-7-aminocephalosporanic acid acylase expression in E. coli (2008), Protein Expr. Purif., 61, 131-137.
[Anandan 2010] Anandan, A.; Vallet, C.; Coyle, T.; Moustafa, I.M.; Vrielink, A. Crystallization and preliminary diffraction analysis of an engineered cephalosporin acylase (2010), Acta Crystallogr. Sect. F, 66, 808-810.
[Tanomand 2009] Tanomand, A.; Abeshov, R.; Farajnia, S. Determination of cephalosporin acylase activity by biological and colorimetric method in bacteria (2009), Afr. J. Biotechnol., 8, 6697-6699.
[Gaurav 2010] Gaurav, K.; Kundu, K.; Kundu, S. Biosynthesis of cephalosporin-C acylase enzyme: optimal media design, purification, and characterization (2010), Artif. Cells Blood Substit. Immobil. Biotechnol., 38, 277-283.
[Cho 2009] Cho, K.J.; Kim, J.K.; Lee, J.H.; Shin, H.J.; Park, S.S.; Kim, K.H. Structural features of cephalosporin acylase reveal the basis of autocatalytic activation (2009), Biochem. Biophys. Res. Commun., 390, 342-348.
[Suzuki 2010] Suzuki, H.; Yamada, C.; Kijima, K.; Ishihara, S.; Wada, K.; Fukuyama, K.; Kumagai, H. Enhancement of glutaryl-7-aminocephalosporanic acid acylase activity of gamma-glutamyltranspeptidase of Bacillus subtilis (2010), Biotechnol. J., 5, 829-837.
[Zhu 2011] Zhu, X.; Luo, H.; Chang, Y.; Su, H.; Li, Q.; Yu, H.; Shen, Z. Characteristic of immobilized cephalosporin C acylase and its application in one-step enzymatic conversion of cephalosporin C to 7-aminocephalosporanic acid (2011), World J. Microbiol. Biotechnol., 27, 823-829.
[Yin 2011] Yin, J.; Deng, Z.; Zhao, G.; Huang, X. The N-terminal nucleophile serine of cephalosporin acylase executes the second autoproteolytic cleavage and acylpeptide hydrolysis (2011), J. Biol. Chem., 286, 24476-24486.
[Wang 2012] Wang, Y.; Yu, H.; Song, W.; An, M.; Zhang, J.; Luo, H.; Shen, Z. Overexpression of synthesized cephalosporin C acylase containing mutations in the substrate transport tunnel (2012), J. Biosci. Bioeng., 113, 36-41.
[Rosini 2012] Rosini, E.; Monelli, C.; Pollegioni, L.; Riva, S.; Monti, D. On the substrate preference of glutaryl acylases (2012), J. Mol. Catal. B, 76, 52-58.
[Luo 2014] Luo, H.; Zhao, H.; Chang, Y.; Wang, Q.; Yu, H.; Shen, Z. Oriented immobilization and characterization of a poly-lysine-tagged cephalosporin C acylase on glyoxyl agarose support (2014), Appl. Biochem. Biotechnol., 175, 2114-2123.
[Golden 2013] Golden, E.; Paterson, R.; Tie, W.; Anandan, A.; Flematti, G.; Molla, G.; Rosini, E.; Pollegioni, L.; Vrielink, A. Structure of a class III engineered cephalosporin acylase: Comparisons with class I acylase and implications for differences in substrate specificity and catalytic activity (2013), Biochem. J., 451, 217-226.
[Conti 2014] Conti, G.; Pollegioni, L.; Molla, G.; Rosini, E. Strategic manipulation of an industrial biocatalyst - evolution of a cephalosporin C acylase (2014), FEBS J., 281, 2443-2455.
[Ma 2013] Ma, X.; Su, E.; Zhu, Y.; Deng, S.; Wei, D. High-level expression of glutaryl-7-aminocephalosporanic acid acylase from Pseudomonas diminuta NK703 in Escherichia coli by combined optimization strategies (2013), J. Biotechnol., 168, 607-615.
[Zhang 2014] Zhang, J.; Yu, H.; Wang, Y.; Luo, H.; Shen, Z. Determination of the second autoproteolytic cleavage site of cephalosporin C acylase and the effect of deleting its flanking residues in the alpha-C-terminal region (2014), J. Biotechnol., 184, 138-145.
[Tian 2017] Tian, Y.; Huang, X.; Li, Q.; Zhu, Y. Computational design of variants for cephalosporin C acylase from Pseudomonas strain N176 with improved stability and activity (2017), Appl. Microbiol. Biotechnol., 101, 621-632 .
[Jobanputra 2015] Jobanputra, A.; Vasait, R. Cephalosporin C acylase from Pseudomonas species production and enhancement of its activity by optimization of process parameters (2015), Biocatal. Agricult. Biotechnol., 4, 465-470 .
[Wei 2015] Wei, Y.; Luo, H.; Chang, Y.; Yu, H.; Shen, Z. Reversible immobilization of cephalosporin C acylase on epoxy supports coated with polyethyleneimine (2015), Biocatal. Biotransform., 33, 250-259 .
[Luo 2017] Luo, H.; Zhu, L.; Chang, Y.; Liu, X.; Liu, Z.; Sun, H.; Li, X.; Yu, H.; Shen, Z. Microenvironmental pH changes in immobilized cephalosporin C acylase during a proton-producing reaction and regulation by a two-stage catalytic process (2017), Biores. Technol., 223, 157-165 .
[Ma 2015] Ma, X.; Su, E.; Deng, S.; Wei, D. An effective method for extraction of glutaryl-7-aminocephalosporanic acid acylase from recombinant E. coli cells (2015), Biotechnol. Bioprocess Eng., 20, 718-724 .
[Chang 2019] Chang, Y.; Tong, S.; Luo, H.; Liu, Z.; Qin, B.; Zhu, L.; Sun, H.; Yu, H.; Shen, Z. Application of ammonium bicarbonate buffer as a smart microenvironmental pH regulator of immobilized cephalosporin C acylase catalysis in different reactors (2019), Biotechnol. Prog., 35, e2846 .
[Conti 2015] Conti, G.; Pollegioni, L.; Rosini, E. One-pot conversion of cephalosporin C by using an optimized two-enzyme process (2015), Catal. Sci. Technol., 5, 1854-1863 .
[Luo 2018] Luo, H.; Han, K.; Chang, Y.; Wang, Y.; Tong, S.; Nie, Z.; Wang, X.; Wei, Y.; Yu, H.; Shen, Z. Effects of inhibitors on the catalysis and immobilization of cephalosporin C acylase (2018), Chem. Biochem. Eng. Q., 32, 125-133 .
[Xu 2018] Xu, Z.; Tian, Y.; Zhu, Y. Computational design of thermostable mutants for cephalosporin C acylase from Pseudomonas strain SE83 (2018), Comput. Chem. Eng., 116, 112-121 .
[Isogai 2015] Isogai, Y.; Nakayama, K. Alteration of substrate selection of antibiotic acylase from beta-lactam to echinocandin (2015), Protein Eng. Des. Sel., 29, 49-56 .
[Ferrario 2019] Ferrario, V.; Fischer, M.; Zhu, Y.; Pleiss, J. Modelling of substrate access and substrate binding to cephalosporin acylases (2019), Sci. Rep., 9, 12402 .